MNXR147906: reaction in the MetaNetX namespace

Reaction: hn + Rhodopsin = Bathorhodopsin
Not balanced or not checked.
Compounds:
- hn (MNXM162292; keggC:C00205)
- Rhodopsin (MNXM734355; keggC:C00778), C20H28*, charge 0, SMILES [*]=C/C=C(C)/C=C\C=C(C)\C=C\C1=C(C)CCCC1(C)C
- Bathorhodopsin (MNXM735299; keggC:C05914), C20H28*, charge 0, SMILES [*]=C/C=C(C)/C=C/C=C(C)/C=C/C1=C(C)CCCC1(C)C

The same reaction in each source database:
- KEGG R02905: Rhodopsin + hn <=> Bathorhodopsin
